(R)-4'-phosphopantothenoyl-cytidylate (cpd48216) in ModelSEED biochemistry

formula C18H27N4O15P2, charge -3, mass 601.377; SMILES CC(C)(COP(=O)([O-])[O-])[C@@H](O)C(=O)NCCC(=O)OP(=O)([O-])OC[C@H]1O[C@@H](n2ccc(N)nc2=O)[C@H](O)[C@@H]1O; InChIKey JURRMAHLXBVXRF-FIEZRUJPSA-K

MetaCyc CPD-25382

Consumed in:
- PPi + (R)-4'-phosphopantothenoyl-cytidylate => CTP + H+ + 4-phosphopantothenate (rxn59779)
- L-Cysteine + (R)-4'-phosphopantothenoyl-cytidylate => CMP + 2 H+ + (R)-4'-Phosphopantothenoyl-L-cysteine (rxn60543)